T (MGI:MGI:98472)
Organism: Mus musculus
Type: Gene Ontology causal activity model

Annotated activities:
- T has DNA-binding transcription factor activity, RNA polymerase II-specific [direct assay: PMID 7588606]
- T acts causally upstream of or within reproductive process [mutant phenotype: PMID 924142]
- T acts causally upstream of or within notochord development (results in development of notochord) [mutant phenotype: PMID 15384171]
- T acts causally upstream of or within penetration of zona pellucida [mutant phenotype: PMID 7883069]
- T acts causally upstream of or within signal transduction involved in regulation of gene expression [direct assay: PMID 18462699]
- T acts causally upstream of or within bone morphogenesis [genetic interaction: PMID 11071760]
- T acts causally upstream of or within mesoderm development (results in development of embryo) [mutant phenotype: PMID 8293872]
- T acts causally upstream of or within embryonic skeletal system development (results in development of vertebral body) [mutant phenotype: PMID 8293872]
- T acts causally upstream of or within post-anal tail morphogenesis [mutant phenotype: PMID 20350929]
- T acts causally upstream of or within embryonic skeletal system development (results in development of embryo) [mutant phenotype: PMID 8293872]
- T acts causally upstream of or within anterior/posterior pattern specification (occurs in tail) [mutant phenotype: PMID 15384171]
- T acts causally upstream of or within mesoderm migration involved in gastrulation (occurs in embryo) [mutant phenotype: PMID 7720590]
- T acts causally upstream of or within positive regulation of cell population proliferation [mutant phenotype: PMID 16835439]
- T acts causally upstream of or within neural plate morphogenesis [mutant phenotype: PMID 15384171]
- T acts causally upstream of or within regulation of transcription by RNA polymerase II [direct assay: PMID 7588606]
- T acts causally upstream of or within somitogenesis [mutant phenotype: PMID 16835439]
- T acts causally upstream of or within determination of heart left/right asymmetry [mutant phenotype: PMID 10349618]
- T acts causally upstream of or within embryonic skeletal system development (results in development of T13 rib) [mutant phenotype: PMID 8293872]
- T acts causally upstream of or within notochord development (results in development of embryo) [mutant phenotype: PMID 8293872]
- T acts causally upstream of or within embryonic skeletal system development (results in development of vertebral neural arch) [mutant phenotype: PMID 8293872]
- T acts causally upstream of or within neural tube closure [mutant phenotype: PMID 16835439]
- T acts causally upstream of or within anatomical structure morphogenesis [mutant phenotype: PMID 16835439]
- T acts causally upstream of or within embryonic skeletal system development (results in development of S4 vertebra) [mutant phenotype: PMID 8293872]
- T acts causally upstream of or within notochord formation [mutant phenotype: PMID 7589801]
- T acts causally upstream of or within vasculogenesis (occurs in allantois) [mutant phenotype: PMID 16835439]
- T acts causally upstream of or within positive regulation of transcription by RNA polymerase II (input Nanog) [genetic interaction: PMID 16801560]
- T has protein binding; input Stat3 [physical interaction: PMID 16801560]
- T has sequence-specific DNA binding; input Nanog; occurs in epiblast cell [direct assay: PMID 16801560]
- T has sequence-specific DNA binding [direct assay: PMID 11071760]
Other statements:
- T (located in cytoplasm (part of extraembryonic endoderm; part of endodermal cell)) [direct assay: PMID 16835439]
- T (located in nucleus) [direct assay: PMID 19796622]